GTP cyclohydrolase I
Rhea reaction RHEA:17473 (part 1 of 2)

Enzyme classification: EC 3.5.4.16, GTP cyclohydrolase I
Equation: GTP + H2O = 7,8-dihydroneopterin 3'-triphosphate + formate + H(+)
Left side:
- GTP [GTP(4−)]: CHEBI:37565; formula C10H12N5O14P3, charge -4; SMILES Nc1nc2c(ncn2[C@@H]2O[C@H](COP(=O)([O-])OP(=O)([O-])OP(=O)([O-])[O-])[C@@H](O)[C@H]2O)c(=O)[nH]1
- H2O [water]: CHEBI:15377; formula H2O, charge 0; SMILES O
Right side:
- 7,8-dihydroneopterin 3'-triphosphate [7,8-dihydroneopterin 3'-triphosphate(4−)]: CHEBI:58462; formula C9H12N5O13P3, charge -4; SMILES Nc1nc2c(c(=O)[nH]1)N=C([C@H](O)[C@H](O)COP(=O)([O-])OP(=O)([O-])OP(=O)([O-])[O-])CN2
- formate: CHEBI:15740; formula CHO2, charge -1; SMILES O=C[O-]
- H(+) [hydron]: CHEBI:15378; formula H, charge 1; SMILES [H+]
Reaction SMILES (left to right): NC1=NC2=C(N=CN2[C@@H]2O[C@H](COP(=O)([O-])OP(=O)([O-])OP(=O)([O-])[O-])[C@@H](O)[C@H]2O)C(=O)N1.[H]O[H]>>NC1=NC2=C(N=C([C@H](O)[C@H](O)COP(=O)([O-])OP(=O)([O-])OP(=O)([O-])[O-])CN2)C(=O)N1.[H]C(=O)[O-].[H+]
Status: approved, chemically balanced.
Gene Ontology function: GO:0003934 GTP cyclohydrolase I activity
Cross-references: M-CSA M0038; Reactome R-HSA-1474146.4; EcoCyc GTP-CYCLOHYDRO-I-RXN; MetaCyc GTP-CYCLOHYDRO-I-RXN; KEGG R00424

Enzymes curated in Swiss-Prot (550 proteins, 515 organisms):
- Arabidopsis thaliana (Mouse-ear cress): GCH1, GTP cyclohydrolase 1 (Q9SFV7; experimental; PMID:12221287)
- Bacillus subtilis (strain 168): folE, GTP cyclohydrolase 1 (P19465); folE2, GTP cyclohydrolase FolE2 (P94398; experimental; PMID:17032654)
- Dictyostelium discoideum (Social amoeba): gchA, GTP cyclohydrolase 1 (Q94465; physiological direction left-to-right; experimental; PMID:8870645)
- Drosophila melanogaster (Fruit fly): Pu, GTP cyclohydrolase 1 (P48596; experimental; PMID:3080426)
- Helicobacter pylori (strain ATCC 700392 / 26695) (Campylobacter pylori): HP_0959, NIF3-like metal-binding protein (O25613; experimental; PMID:23825549); folE, GTP cyclohydrolase 1 (P56462)
- Homo sapiens (Human): GCH1, GTP cyclohydrolase 1 (P30793; experimental; PMID:16778797, PMID:2463916, PMID:3753653)
- Neisseria gonorrhoeae (strain ATCC 700825 / FA 1090): folE2, GTP cyclohydrolase FolE2 (Q5F9K6; experimental; PMID:17032654)
- Rattus norvegicus (Rat): Gch1, GTP cyclohydrolase 1 (P22288; experimental; PMID:2557335)
- Solanum lycopersicum (Tomato) (Lycopersicon esculentum): GCH1, GTP cyclohydrolase 1 (Q8VYU3; experimental; PMID:12221287)
- Thermotoga maritima (strain ATCC 43589 / DSM 3109 / JCM 10099 / NBRC 100826 / MSB8): folE2, GTP cyclohydrolase FolE2 (Q9WXP6; experimental; PMID:17032654)
- Acetivibrio thermocellus (strain ATCC 27405 / DSM 1237 / JCM 9322 / NBRC 103400 / NCIMB 10682 / NRRL B-4536 / VPI 7372) (Clostridium thermocellum): folE, GTP cyclohydrolase 1 (A3DHH6; by sequence model)
- Acinetobacter baylyi (strain ATCC 33305 / BD413 / ADP1): folE2, GTP cyclohydrolase FolE2 (Q6FBI2; by sequence model)
- Actinobacillus pleuropneumoniae serotype 3 (strain JL03): folE, GTP cyclohydrolase 1 (B0BPI8; by sequence model)
- Actinobacillus pleuropneumoniae serotype 5b (strain L20): folE, GTP cyclohydrolase 1 (A3N0R3; by sequence model)
- Actinobacillus pleuropneumoniae serotype 7 (strain AP76): folE, GTP cyclohydrolase 1 (B3GXP9; by sequence model)
- Aeromonas hydrophila subsp. hydrophila (strain ATCC 7966 / DSM 30187 / BCRC 13018 / CCUG 14551 / JCM 1027 / KCTC 2358 / NCIMB 9240 / NCTC 8049): folE, GTP cyclohydrolase 1 (A0KIN6; by sequence model)
- Aeromonas salmonicida (strain A449): folE, GTP cyclohydrolase 1 (A4SPE8; by sequence model)
- Agrobacterium fabrum (strain C58 / ATCC 33970) (Agrobacterium tumefaciens (strain C58)): folE, GTP cyclohydrolase 1 (Q8UEK8; by sequence model)
- Akkermansia muciniphila (strain ATCC BAA-835 / DSM 22959 / JCM 33894 / BCRC 81048 / CCUG 64013 / CIP 107961 / Muc): folE2, GTP cyclohydrolase FolE2 (B2ULP4; by sequence model)
- Alcanivorax borkumensis (strain ATCC 700651 / DSM 11573 / NCIMB 13689 / SK2): folE2, GTP cyclohydrolase FolE2 (Q0VMK6; by sequence model)
- Aliivibrio fischeri (strain ATCC 700601 / ES114) (Vibrio fischeri): folE, GTP cyclohydrolase 1 (Q5E4E4; by sequence model)
- Aliivibrio fischeri (strain MJ11) (Vibrio fischeri): folE, GTP cyclohydrolase 1 (B5FF36; by sequence model)
- Aliivibrio salmonicida (strain LFI1238) (Vibrio salmonicida (strain LFI1238)): folE, GTP cyclohydrolase 1 (B6EGN8; by sequence model)
- Alkalilimnicola ehrlichii (strain ATCC BAA-1101 / DSM 17681 / MLHE-1): folE, GTP cyclohydrolase 1 (Q0A939; by sequence model); folE2, GTP cyclohydrolase FolE2 (Q0AA39; by sequence model)
- Aquifex aeolicus (strain VF5): folE, GTP cyclohydrolase 1 (O66603)
- Aromatoleum aromaticum (strain DSM 19018 / LMG 30748 / EbN1) (Azoarcus sp. (strain EbN1)): folE2, GTP cyclohydrolase FolE2 (Q5P229; by sequence model)
- Azoarcus olearius: folE2, GTP cyclohydrolase FolE2 (A1K4Q9; by sequence model)
- Azorhizobium caulinodans (strain ATCC 43989 / DSM 5975 / JCM 20966 / LMG 6465 / NBRC 14845 / NCIMB 13405 / ORS 571): folE, GTP cyclohydrolase 1 (A8HUG2; by sequence model)
- Azotobacter vinelandii (strain DJ / ATCC BAA-1303): folE, GTP cyclohydrolase 1 (C1DHG2; by sequence model); folE2, GTP cyclohydrolase FolE2 (C1DM03; by sequence model)
- Bacillus anthracis: folE, GTP cyclohydrolase 1 (Q81SW2; by sequence model)
- Bacillus anthracis (strain A0248): folE, GTP cyclohydrolase 1 (C3P598; by sequence model)
- Bacillus anthracis (strain CDC 684 / NRRL 3495): folE, GTP cyclohydrolase 1 (C3L8S8; by sequence model)
- Bacillus cereus (strain 03BB102): folE, GTP cyclohydrolase 1 (C1EN08; by sequence model)
- Bacillus cereus (strain AH187): folE, GTP cyclohydrolase 1 (B7HL21; by sequence model)
- Bacillus cereus (strain AH820): folE, GTP cyclohydrolase 1 (B7JGZ6; by sequence model)
- Bacillus cereus (strain ATCC 10987 / NRS 248): folE, GTP cyclohydrolase 1 (Q73AY4; by sequence model)
- Bacillus cereus (strain ATCC 14579 / DSM 31 / CCUG 7414 / JCM 2152 / NBRC 15305 / NCIMB 9373 / NCTC 2599 / NRRL B-3711): folE, GTP cyclohydrolase 1 (Q81FQ8; by sequence model)
- Bacillus cereus (strain B4264): folE, GTP cyclohydrolase 1 (B7HHR5; by sequence model)
- Bacillus cereus (strain G9842): folE, GTP cyclohydrolase 1 (B7IP89; by sequence model)
- Bacillus cereus (strain Q1): folE, GTP cyclohydrolase 1 (B9IVN3; by sequence model)
- Bacillus cereus (strain ZK / E33L): folE, GTP cyclohydrolase 1 (Q63DM1; by sequence model)
- Bacillus cytotoxicus (strain DSM 22905 / CIP 110041 / 391-98 / NVH 391-98): folE, GTP cyclohydrolase 1 (A7GN48; by sequence model)
- Bacillus licheniformis (strain ATCC 14580 / DSM 13 / JCM 2505 / CCUG 7422 / NBRC 12200 / NCIMB 9375 / NCTC 10341 / NRRL NRS-1264 / Gibson 46): folE2, GTP cyclohydrolase FolE2 (Q65ML7; by sequence model)
- Bacillus mycoides (strain KBAB4) (Bacillus weihenstephanensis): folE, GTP cyclohydrolase 1 (A9VMC0; by sequence model)
- Bacillus pumilus (Bacillus mesentericus): folE, GTP cyclohydrolase 1 (P48063)
- Bacillus pumilus (strain SAFR-032): folE, GTP cyclohydrolase 1 (A8FEL2; by sequence model)
- Bacillus thuringiensis (strain Al Hakam): folE, GTP cyclohydrolase 1 (A0RBW5; by sequence model)
- Bacillus thuringiensis subsp. konkukian (strain 97-27): folE, GTP cyclohydrolase 1 (Q6HL44; by sequence model)
- Bacillus velezensis (strain DSM 23117 / BGSC 10A6 / LMG 26770 / FZB42) (Bacillus amyloliquefaciens subsp. plantarum): folE, GTP cyclohydrolase 1 (A7Z630; by sequence model)
- Bacteroides fragilis (strain ATCC 25285 / DSM 2151 / CCUG 4856 / JCM 11019 / LMG 10263 / NCTC 9343 / Onslow / VPI 2553 / EN-2): folE, GTP cyclohydrolase 1 (Q5L925; by sequence model)
- Bacteroides fragilis (strain YCH46): folE, GTP cyclohydrolase 1 (Q64P85; by sequence model)
- Bacteroides thetaiotaomicron (strain ATCC 29148 / DSM 2079 / JCM 5827 / CCUG 10774 / NCTC 10582 / VPI-5482 / E50): folE, GTP cyclohydrolase 1 (Q8A0U0; by sequence model)
- Bartonella bacilliformis (strain ATCC 35685 / KC583 / Herrer 020/F12,63): folE, GTP cyclohydrolase 1 (A1USJ5; by sequence model)
- Bartonella henselae (strain ATCC 49882 / DSM 28221 / CCUG 30454 / Houston 1) (Rochalimaea henselae): folE, GTP cyclohydrolase 1 (Q6G3J8; by sequence model)
- Bartonella quintana (strain Toulouse) (Rochalimaea quintana): folE, GTP cyclohydrolase 1 (Q6FZZ4; by sequence model)
- Baumannia cicadellinicola subsp. Homalodisca coagulata: folE, GTP cyclohydrolase 1 (Q1LT77; by sequence model)
- Bdellovibrio bacteriovorus (strain ATCC 15356 / DSM 50701 / NCIMB 9529 / HD100): folE2, GTP cyclohydrolase FolE2 (Q6MKE9; by sequence model)
- Beijerinckia indica subsp. indica (strain ATCC 9039 / DSM 1715 / NCIMB 8712): folE, GTP cyclohydrolase 1 (B2IBC4; by sequence model)
- Bifidobacterium longum (strain DJO10A): folE, GTP cyclohydrolase 1 (B3DR12; by sequence model)
- Bifidobacterium longum (strain NCC 2705): folE, GTP cyclohydrolase 1 (Q8G3S1; by sequence model)
- Blochmanniella floridana: folE, GTP cyclohydrolase 1 (Q7VRX3; by sequence model)
- Blochmanniella pennsylvanica (strain BPEN): folE, GTP cyclohydrolase 1 (Q492J7; by sequence model)
- Bordetella avium (strain 197N): folE2, GTP cyclohydrolase FolE2 (Q2KZ16; by sequence model)
- Bordetella bronchiseptica (strain ATCC BAA-588 / NCTC 13252 / RB50) (Alcaligenes bronchisepticus): folE2, GTP cyclohydrolase FolE2 (Q7WL36; by sequence model)
- Bordetella parapertussis (strain 12822 / ATCC BAA-587 / NCTC 13253): folE2, GTP cyclohydrolase FolE2 (Q7W7P9; by sequence model)
- Bordetella pertussis (strain Tohama I / ATCC BAA-589 / NCTC 13251): folE2, GTP cyclohydrolase FolE2 (Q7VV88; by sequence model)
- Bordetella petrii (strain ATCC BAA-461 / DSM 12804 / CCUG 43448 / CIP 107267 / Se-1111R): folE2, GTP cyclohydrolase FolE2 (A9ITA7; by sequence model)
- Bradyrhizobium diazoefficiens (strain JCM 10833 / BCRC 13528 / IAM 13628 / NBRC 14792 / USDA 110): folE, GTP cyclohydrolase 1 (Q89IW2; by sequence model)
- Brevibacillus brevis (strain 47 / JCM 6285 / NBRC 100599): folE, GTP cyclohydrolase 1 (C0ZCC7; by sequence model)
- Brucella abortus (strain 2308): folE, GTP cyclohydrolase 1 (Q2YQ03; by sequence model)
- Brucella abortus (strain S19): folE, GTP cyclohydrolase 1 (B2S5T0; by sequence model)
- Brucella abortus biovar 1 (strain 9-941): folE, GTP cyclohydrolase 1 (Q57D61; by sequence model)
- Brucella anthropi (strain ATCC 49188 / DSM 6882 / CCUG 24695 / JCM 21032 / LMG 3331 / NBRC 15819 / NCTC 12168 / Alc 37) (Ochrobactrum anthropi): folE, GTP cyclohydrolase 1 (A6X0X0; by sequence model)
- Brucella canis (strain ATCC 23365 / NCTC 10854 / RM-666): folE, GTP cyclohydrolase 1 (A9M586; by sequence model)
- Brucella melitensis biotype 1 (strain ATCC 23456 / CCUG 17765 / NCTC 10094 / 16M): folE, GTP cyclohydrolase 1 (Q8YH94; by sequence model)
- Brucella melitensis biotype 2 (strain ATCC 23457): folE, GTP cyclohydrolase 1 (C0RJ47; by sequence model)
- Brucella ovis (strain ATCC 25840 / 63/290 / NCTC 10512): folE, GTP cyclohydrolase 1 (A5VQL0; by sequence model)
- Brucella suis (strain ATCC 23445 / NCTC 10510): folE, GTP cyclohydrolase 1 (B0CGM4; by sequence model)
- Brucella suis biovar 1 (strain 1330): folE, GTP cyclohydrolase 1 (Q8G0L4; by sequence model)
- Buchnera aphidicola subsp. Schizaphis graminum (strain Sg): folE, GTP cyclohydrolase 1 (Q8KA05; by sequence model)
- Burkholderia ambifaria (strain ATCC BAA-244 / DSM 16087 / CCUG 44356 / LMG 19182 / AMMD) (Burkholderia cepacia (strain AMMD)): folE2, GTP cyclohydrolase FolE2 (Q0BAL7; by sequence model)
- Burkholderia ambifaria (strain MC40-6): folE2, GTP cyclohydrolase FolE2 (B1Z1G3; by sequence model)
- Burkholderia cenocepacia (strain HI2424): folE2-1, GTP cyclohydrolase FolE2 1 (A0AYZ1; by sequence model); folE2-2, GTP cyclohydrolase FolE2 2 (A0B338; by sequence model)
- Burkholderia lata (strain ATCC 17760 / DSM 23089 / LMG 22485 / NCIMB 9086 / R18194 / 383): folE2-2, GTP cyclohydrolase FolE2 2 (Q393P5; by sequence model); folE2-1, GTP cyclohydrolase FolE2 1 (Q39AS8; by sequence model)
- Burkholderia mallei (strain ATCC 23344): folE2, GTP cyclohydrolase FolE2 (Q62DU0; by sequence model)
- Burkholderia mallei (strain NCTC 10229): folE2, GTP cyclohydrolase FolE2 (A2S0N7; by sequence model)
- Burkholderia mallei (strain NCTC 10247): folE2, GTP cyclohydrolase FolE2 (A3MBD3; by sequence model)
- Burkholderia mallei (strain SAVP1): folE2, GTP cyclohydrolase FolE2 (A1UYQ5; by sequence model)
- Burkholderia multivorans (strain ATCC 17616 / 249): folE2, GTP cyclohydrolase FolE2 (A9ANA1; by sequence model)
- Burkholderia orbicola (strain AU 1054): folE2-2, GTP cyclohydrolase FolE2 2 (Q1BLY8; by sequence model); folE2-1, GTP cyclohydrolase FolE2 1 (Q1BR24; by sequence model)
- Burkholderia orbicola (strain MC0-3): folE2-1, GTP cyclohydrolase FolE2 1 (B1K3S8; by sequence model); folE2-2, GTP cyclohydrolase FolE2 2 (B1K5N3; by sequence model)
- Burkholderia pseudomallei (strain 1106a): folE2, GTP cyclohydrolase FolE2 (A3P7W3; by sequence model)
- Burkholderia pseudomallei (strain 1710b): folE2, GTP cyclohydrolase FolE2 (Q3JKA4; by sequence model)
- Burkholderia pseudomallei (strain 668): folE2, GTP cyclohydrolase FolE2 (A3NMF5; by sequence model)
- Burkholderia pseudomallei (strain K96243): folE2, GTP cyclohydrolase FolE2 (Q63JF5; by sequence model)
- Burkholderia thailandensis (strain ATCC 700388 / DSM 13276 / CCUG 48851 / CIP 106301 / E264): folE2, GTP cyclohydrolase FolE2 (Q2T7N4; by sequence model)
- Burkholderia vietnamiensis (strain G4 / LMG 22486) (Burkholderia cepacia (strain R1808)): folE2, GTP cyclohydrolase FolE2 (A4JLT5; by sequence model)
- Caenorhabditis elegans: cat-4, GTP cyclohydrolase 1 (Q19980)
- Caldanaerobacter subterraneus subsp. tengcongensis (strain DSM 15242 / JCM 11007 / NBRC 100824 / MB4) (Thermoanaerobacter tengcongensis): folE, GTP cyclohydrolase 1 (Q8R7N2; by sequence model)
- Caldicellulosiruptor bescii (strain ATCC BAA-1888 / DSM 6725 / KCTC 15123 / Z-1320) (Anaerocellum thermophilum): folE2, GTP cyclohydrolase FolE2 (B9MNP4; by sequence model)
- Caldicellulosiruptor saccharolyticus (strain ATCC 43494 / DSM 8903 / Tp8T 6331): folE2, GTP cyclohydrolase FolE2 (A4XG24; by sequence model)
- Caldivirga maquilingensis (strain ATCC 700844 / DSM 13496 / JCM 10307 / IC-167): folE, GTP cyclohydrolase 1 (A8MC60; by sequence model)
- Campylobacter concisus (strain 13826): folE, GTP cyclohydrolase 1 (A7ZB36; by sequence model)
- Campylobacter curvus (strain 525.92): folE, GTP cyclohydrolase 1 (A7GW42; by sequence model)
- Campylobacter jejuni (strain RM1221): folE, GTP cyclohydrolase 1 (Q5HWX4; by sequence model)
- Campylobacter jejuni subsp. doylei (strain ATCC BAA-1458 / RM4099 / 269.97): folE, GTP cyclohydrolase 1 (A7H1R1; by sequence model)
- Campylobacter jejuni subsp. jejuni serotype O:2 (strain ATCC 700819 / NCTC 11168): folE, GTP cyclohydrolase 1 (P51594)
- Campylobacter jejuni subsp. jejuni serotype O:23/36 (strain 81-176): folE, GTP cyclohydrolase 1 (A1VXS2; by sequence model)
- Campylobacter jejuni subsp. jejuni serotype O:6 (strain 81116 / NCTC 11828): folE, GTP cyclohydrolase 1 (A8FJZ5; by sequence model)
- Campylobacter lari (strain RM2100 / D67 / ATCC BAA-1060): folE, GTP cyclohydrolase 1 (B9KDZ8; by sequence model)
- Carboxydothermus hydrogenoformans (strain ATCC BAA-161 / DSM 6008 / Z-2901): folE, GTP cyclohydrolase 1 (Q3ADI2; by sequence model)
- Caulobacter vibrioides (strain ATCC 19089 / CIP 103742 / CB 15) (Caulobacter crescentus): folE, GTP cyclohydrolase 1 (Q9AAY3; by sequence model)
- Cereibacter sphaeroides (strain ATCC 17023 / DSM 158 / JCM 6121 / CCUG 31486 / LMG 2827 / NBRC 12203 / NCIMB 8253 / ATH 2.4.1.) (Rhodobacter sphaeroides): folE2, GTP cyclohydrolase FolE2 (Q3J5D3; by sequence model)
- Cereibacter sphaeroides (strain ATCC 17025 / ATH 2.4.3) (Rhodobacter sphaeroides): folE2, GTP cyclohydrolase FolE2 (A4WQ81; by sequence model)
- Cereibacter sphaeroides (strain ATCC 17029 / ATH 2.4.9) (Rhodobacter sphaeroides): folE2, GTP cyclohydrolase FolE2 (A3PH01; by sequence model)
- Cereibacter sphaeroides (strain KD131 / KCTC 12085) (Rhodobacter sphaeroides): folE2, GTP cyclohydrolase FolE2 (B9KM22; by sequence model)
- Chelativorans sp. (strain BNC1): folE, GTP cyclohydrolase 1 (Q11JM4; by sequence model)
- Chlorobaculum tepidum (strain ATCC 49652 / DSM 12025 / NBRC 103806 / TLS) (Chlorobium tepidum): folE, GTP cyclohydrolase 1 (Q8KEA8; by sequence model)
- Chlorobium chlorochromatii (strain CaD3): folE, GTP cyclohydrolase 1 (Q3ATN0; by sequence model)
- Chlorobium phaeovibrioides (strain DSM 265 / 1930) (Prosthecochloris vibrioformis (strain DSM 265)): folE, GTP cyclohydrolase 1 (A4SF37; by sequence model)
- Chromobacterium violaceum (strain ATCC 12472 / DSM 30191 / JCM 1249 / CCUG 213 / NBRC 12614 / NCIMB 9131 / NCTC 9757 / MK): folE, GTP cyclohydrolase 1 (Q7NYZ2; by sequence model)
- Chromohalobacter israelensis (strain ATCC BAA-138 / DSM 3043 / CIP 106854 / NCIMB 13768 / 1H11) (Chromohalobacter salexigens): folE, GTP cyclohydrolase 1 (Q1QV64; by sequence model); folE2, GTP cyclohydrolase FolE2 (Q1R153; by sequence model)
- Citrifermentans bemidjiense (strain ATCC BAA-1014 / DSM 16622 / JCM 12645 / Bem) (Geobacter bemidjiensis): folE2, GTP cyclohydrolase FolE2 (B5EDQ6; by sequence model)
- Citrobacter koseri (strain ATCC BAA-895 / CDC 4225-83 / SGSC4696): folE, GTP cyclohydrolase 1 (A8AE79; by sequence model); folE2, GTP cyclohydrolase FolE2 (A8AF20; by sequence model)
- Clostridioides difficile (strain 630) (Peptoclostridium difficile): folE, GTP cyclohydrolase 1 (Q18BW7; by sequence model)
- Clostridium acetobutylicum (strain ATCC 824 / DSM 792 / JCM 1419 / IAM 19013 / LMG 5710 / NBRC 13948 / NRRL B-527 / VKM B-1787 / 2291 / W): folE, GTP cyclohydrolase 1 (Q97D54; by sequence model)
- Clostridium beijerinckii (strain ATCC 51743 / NCIMB 8052) (Clostridium acetobutylicum): folE, GTP cyclohydrolase 1 (A6LWG6; by sequence model)
- Clostridium botulinum (strain 657 / Type Ba4): folE, GTP cyclohydrolase 1 (C3KVW3; by sequence model)
- Clostridium botulinum (strain ATCC 19397 / Type A): folE, GTP cyclohydrolase 1 (A7FU67; by sequence model)
- Clostridium botulinum (strain Hall / ATCC 3502 / NCTC 13319 / Type A): folE, GTP cyclohydrolase 1 (A5I231; by sequence model)
- Clostridium botulinum (strain Kyoto / Type A2): folE, GTP cyclohydrolase 1 (C1FN26; by sequence model)
- Clostridium botulinum (strain Langeland / NCTC 10281 / Type F): folE, GTP cyclohydrolase 1 (A7GDP1; by sequence model)
- Clostridium botulinum (strain Loch Maree / Type A3): folE, GTP cyclohydrolase 1 (B1L1S1; by sequence model)
- Clostridium botulinum (strain Okra / Type B1): folE, GTP cyclohydrolase 1 (B1IL94; by sequence model)
- Clostridium kluyveri (strain ATCC 8527 / DSM 555 / NBRC 12016 / NCIMB 10680 / K1): folE, GTP cyclohydrolase 1 (A5N6S3; by sequence model)
- Clostridium kluyveri (strain NBRC 12016): folE, GTP cyclohydrolase 1 (B9E092; by sequence model)
- Clostridium novyi (strain NT): folE, GTP cyclohydrolase 1 (A0Q2L7; by sequence model)
- Clostridium perfringens (strain 13 / Type A): folE, GTP cyclohydrolase 1 (Q8XLM2; by sequence model)
- Clostridium perfringens (strain ATCC 13124 / DSM 756 / JCM 1290 / NCIMB 6125 / NCTC 8237 / Type A): folE, GTP cyclohydrolase 1 (Q0TRM0; by sequence model)
- Clostridium perfringens (strain SM101 / Type A): folE, GTP cyclohydrolase 1 (Q0STY9; by sequence model)
- Colwellia psychrerythraea (strain 34H / ATCC BAA-681) (Vibrio psychroerythus): folE2, GTP cyclohydrolase FolE2 (Q47VM6; by sequence model)
- Coprothermobacter proteolyticus (strain ATCC 35245 / DSM 5265 / OCM 4 / BT): folE2, GTP cyclohydrolase FolE2 (B5Y6R9; by sequence model)
- Corynebacterium aurimucosum (strain ATCC 700975 / DSM 44827 / CIP 107346 / CN-1) (Corynebacterium nigricans): folE, GTP cyclohydrolase 1 (C3PJE8; by sequence model)
- Corynebacterium efficiens (strain DSM 44549 / YS-314 / AJ 12310 / JCM 11189 / NBRC 100395): folE, GTP cyclohydrolase 1 (Q8FMG3; by sequence model)
- Corynebacterium glutamicum (strain ATCC 13032 / DSM 20300 / JCM 1318 / BCRC 11384 / CCUG 27702 / LMG 3730 / NBRC 12168 / NCIMB 10025 / NRRL B-2784 / 534): folE, GTP cyclohydrolase 1 (Q8NM84; by sequence model)
- Corynebacterium glutamicum (strain R): folE, GTP cyclohydrolase 1 (A4QH94; by sequence model)
- Coxiella burnetii (strain Dugway 5J108-111): folE, GTP cyclohydrolase 1 (A9KFF3; by sequence model)
- Coxiella burnetii (strain RSA 331 / Henzerling II): folE, GTP cyclohydrolase 1 (A9NDB3; by sequence model)
- Coxiella burnetii (strain RSA 493 / Nine Mile phase I): folE, GTP cyclohydrolase 1 (Q83DE3; by sequence model)
- Cupriavidus metallidurans (strain ATCC 43123 / DSM 2839 / NBRC 102507 / CH34) (Ralstonia metallidurans): folE2-2, GTP cyclohydrolase FolE2 2 (Q1LK35; by sequence model); folE2-1, GTP cyclohydrolase FolE2 1 (Q1LPE1; by sequence model)
- Cupriavidus necator (strain ATCC 17699 / DSM 428 / KCTC 22496 / NCIMB 10442 / H16 / Stanier 337) (Ralstonia eutropha): folE2, GTP cyclohydrolase FolE2 (Q0K861; by sequence model)
- Cupriavidus pinatubonensis (strain JMP 134 / LMG 1197) (Cupriavidus necator (strain JMP 134)): folE2, GTP cyclohydrolase FolE2 (Q474C1; by sequence model)
- Dechloromonas aromatica (strain RCB): folE2-2, GTP cyclohydrolase FolE2 2 (Q47BI9; by sequence model); folE2-1, GTP cyclohydrolase FolE2 1 (Q47IT5; by sequence model)
- Dehalococcoides mccartyi (strain ATCC BAA-2100 / JCM 16839 / KCTC 5957 / BAV1): folE, GTP cyclohydrolase 1 (A5FQD3; by sequence model)
- Dehalococcoides mccartyi (strain ATCC BAA-2266 / KCTC 15142 / 195) (Dehalococcoides ethenogenes (strain 195)): folE, GTP cyclohydrolase 1 (Q3Z782; by sequence model)
- Dehalococcoides mccartyi (strain CBDB1): folE, GTP cyclohydrolase 1 (Q3ZYB5; by sequence model)
- Deinococcus radiodurans (strain ATCC 13939 / DSM 20539 / JCM 16871 / CCUG 27074 / LMG 4051 / NBRC 15346 / NCIMB 9279 / VKM B-1422 / R1): folE, GTP cyclohydrolase 1 (Q9RYB4)
- Delftia acidovorans (strain DSM 14801 / SPH-1): folE2, GTP cyclohydrolase FolE2 (A9C020; by sequence model)
- Desulforamulus reducens (strain ATCC BAA-1160 / DSM 100696 / MI-1) (Desulfotomaculum reducens): folE, GTP cyclohydrolase 1 (A4J5D0; by sequence model)
- Desulfosudis oleivorans (strain DSM 6200 / JCM 39069 / Hxd3) (Desulfococcus oleovorans): folE2, GTP cyclohydrolase FolE2 (A8ZUJ6; by sequence model)
- Desulfotalea psychrophila (strain LSv54 / DSM 12343): folE2, GTP cyclohydrolase FolE2 (Q6AMT5; by sequence model)
- Desulfovibrio desulfuricans (strain ATCC 27774 / DSM 6949 / MB): folE2, GTP cyclohydrolase FolE2 (B8J1Q5; by sequence model)
- Dichelobacter nodosus (strain VCS1703A): folE2, GTP cyclohydrolase FolE2 (A5EXB0; by sequence model)
- Dictyoglomus thermophilum (strain ATCC 35947 / DSM 3960 / H-6-12): folE2, GTP cyclohydrolase FolE2 (B5YCT4; by sequence model)
- Dictyoglomus turgidum (strain DSM 6724 / Z-1310): folE2, GTP cyclohydrolase FolE2 (B8DZH0; by sequence model)
- Dinoroseobacter shibae (strain DSM 16493 / NCIMB 14021 / DFL 12): folE2, GTP cyclohydrolase FolE2 (A8LS52; by sequence model)
- Ectopseudomonas mendocina (strain ymp) (Pseudomonas mendocina): folE2, GTP cyclohydrolase FolE2 (A4Y119; by sequence model)
- Edwardsiella ictaluri (strain 93-146): folE, GTP cyclohydrolase 1 (C5BCL9; by sequence model)
- Enterobacter sp. (strain 638): folE, GTP cyclohydrolase 1 (A4WCI8; by sequence model)
- Enterococcus faecalis (strain ATCC 700802 / V583): folE, GTP cyclohydrolase 1 (Q82Z12; by sequence model)
- Erwinia tasmaniensis (strain DSM 17950 / CFBP 7177 / CIP 109463 / NCPPB 4357 / Et1/99): folE, GTP cyclohydrolase 1 (B2VII2; by sequence model)
- Escherichia coli (strain 55989 / EAEC): folE, GTP cyclohydrolase 1 (B7LAH4; by sequence model)
- Escherichia coli (strain ATCC 8739 / DSM 1576 / NBRC 3972 / NCIMB 8545 / WDCM 00012 / Crooks): folE, GTP cyclohydrolase 1 (B1IYB6; by sequence model)
- Escherichia coli (strain K12 / DH10B): folE, GTP cyclohydrolase 1 (B1X7P1; by sequence model)
- Escherichia coli (strain K12 / MC4100 / BW2952): folE, GTP cyclohydrolase 1 (C4ZU03; by sequence model)
- Escherichia coli (strain K12): folE, GTP cyclohydrolase 1 (P0A6T5)
- Escherichia coli (strain SE11): folE, GTP cyclohydrolase 1 (B6I8K3; by sequence model)
- Escherichia coli (strain SMS-3-5 / SECEC): folE, GTP cyclohydrolase 1 (B1LKQ0; by sequence model)
- Escherichia coli (strain UTI89 / UPEC): folE, GTP cyclohydrolase 1 (Q1R9R9; by sequence model)
- Escherichia coli O127:H6 (strain E2348/69 / EPEC): folE, GTP cyclohydrolase 1 (B7UFG9; by sequence model)
- Escherichia coli O139:H28 (strain E24377A / ETEC): folE, GTP cyclohydrolase 1 (A7ZNX6; by sequence model)
- Escherichia coli O157:H7: folE, GTP cyclohydrolase 1 (P0A6T7)
- Escherichia coli O157:H7 (strain EC4115 / EHEC): folE, GTP cyclohydrolase 1 (B5YWU3; by sequence model)
- Escherichia coli O17:K52:H18 (strain UMN026 / ExPEC): folE, GTP cyclohydrolase 1 (B7NCI3; by sequence model)
- Escherichia coli O1:K1 / APEC: folE, GTP cyclohydrolase 1 (A1AD13; by sequence model)
- Escherichia coli O45:K1 (strain S88 / ExPEC): folE, GTP cyclohydrolase 1 (B7MF66; by sequence model)
- Escherichia coli O6:H1 (strain CFT073 / ATCC 700928 / UPEC): folE, GTP cyclohydrolase 1 (P0A6T6)
- Escherichia coli O6:K15:H31 (strain 536 / UPEC): folE, GTP cyclohydrolase 1 (Q0TFT7; by sequence model)
- Escherichia coli O7:K1 (strain IAI39 / ExPEC): folE, GTP cyclohydrolase 1 (B7NMB8; by sequence model)
- Escherichia coli O8 (strain IAI1): folE, GTP cyclohydrolase 1 (B7M4Z9; by sequence model)
- Escherichia coli O81 (strain ED1a): folE, GTP cyclohydrolase 1 (B7MXG6; by sequence model)
- Escherichia coli O9:H4 (strain HS): folE, GTP cyclohydrolase 1 (A8A214; by sequence model)
- Escherichia fergusonii (strain ATCC 35469 / DSM 13698 / CCUG 18766 / IAM 14443 / JCM 21226 / LMG 7866 / NBRC 102419 / NCTC 12128 / CDC 0568-73): folE, GTP cyclohydrolase 1 (B7LVB3; by sequence model)
- Euglena gracilis: GTP cyclohydrolase 1 (P51597)
- Exiguobacterium artemiae (strain DSM 17290 / CCUG 55495 / CIP 109462 / JCM 13490 / 255-15) (Exiguobacterium sibiricum): folE2, GTP cyclohydrolase FolE2 (B1YHT1; by sequence model)
- Exiguobacterium sp. (strain ATCC BAA-1283 / AT1b): folE2, GTP cyclohydrolase FolE2 (C4KZ55; by sequence model)
- Fervidobacterium nodosum (strain ATCC 35602 / DSM 5306 / Rt17-B1): folE2, GTP cyclohydrolase FolE2 (A7HKP2; by sequence model)
- Finegoldia magna (strain ATCC 29328 / DSM 20472 / WAL 2508) (Peptostreptococcus magnus): folE, GTP cyclohydrolase 1 (B0S1R1; by sequence model)
- Flavobacterium johnsoniae (strain ATCC 17061 / DSM 2064 / JCM 8514 / BCRC 14874 / CCUG 350202 / NBRC 14942 / NCIMB 11054 / UW101) (Cytophaga johnsonae): folE, GTP cyclohydrolase 1 (A5FHM7; by sequence model)
- Fusobacterium nucleatum subsp. nucleatum (strain ATCC 25586 / DSM 15643 / BCRC 10681 / CIP 101130 / JCM 8532 / KCTC 2640 / LMG 13131 / VPI 4355): folE, GTP cyclohydrolase 1 (Q8RH43; by sequence model)
- Gallus gallus (Chicken): GCH1, GTP cyclohydrolase 1 (P50141; by similarity)
- Geobacillus kaustophilus (strain HTA426): folE, GTP cyclohydrolase 1 (Q5KXT7; by sequence model)
- Geobacillus sp. (strain WCH70): folE, GTP cyclohydrolase 1 (C5D3E8; by sequence model)
- Geobacter metallireducens (strain ATCC 53774 / DSM 7210 / GS-15): folE2, GTP cyclohydrolase FolE2 (Q39R36; by sequence model)
- Geobacter sp. (strain M21): folE2, GTP cyclohydrolase FolE2 (C6E7E6; by sequence model)
- Geobacter sulfurreducens (strain ATCC 51573 / DSM 12127 / PCA): folE2, GTP cyclohydrolase FolE2 (Q74FW8; by sequence model)
- Geotalea uraniireducens (strain Rf4) (Geobacter uraniireducens): folE2, GTP cyclohydrolase FolE2 (A5G8S1; by sequence model)
- Gillisella ampelina (strain ATCC BAA-846 / DSM 112012 / S4) (Agrobacterium vitis): folE, GTP cyclohydrolase 1 (B9JWF1; by sequence model)
- Gloeobacter violaceus (strain ATCC 29082 / PCC 7421): folE, GTP cyclohydrolase 1 (Q7NK98; by sequence model)
- Haemophilus ducreyi (strain 35000HP / ATCC 700724): folE, GTP cyclohydrolase 1 (Q7VM90; by sequence model)
- Haemophilus influenzae (strain 86-028NP): folE, GTP cyclohydrolase 1 (Q4QKH4; by sequence model)
- Haemophilus influenzae (strain ATCC 51907 / DSM 11121 / KW20 / Rd): folE, GTP cyclohydrolase 1 (P43866)
- Haemophilus influenzae (strain PittEE): folE, GTP cyclohydrolase 1 (A5UC59; by sequence model)
- Haemophilus influenzae (strain PittGG): folE, GTP cyclohydrolase 1 (A5UEW4; by sequence model)
- Hahella chejuensis (strain KCTC 2396): folE2, GTP cyclohydrolase FolE2 (Q2SLC0; by sequence model); folE, GTP cyclohydrolase 1 (Q2SPJ2; by sequence model)
- Halalkalibacterium halodurans (strain ATCC BAA-125 / DSM 18197 / FERM 7344 / JCM 9153 / C-125) (Bacillus halodurans): folE, GTP cyclohydrolase 1 (Q9KCC7; by sequence model); folE2, GTP cyclohydrolase FolE2 (Q9KE60; by sequence model)
- Halorhodospira halophila (strain DSM 244 / SL1) (Ectothiorhodospira halophila (strain DSM 244 / SL1)): folE2, GTP cyclohydrolase FolE2 (A1WYI8; by sequence model)
- Hamiltonella defensa subsp. Acyrthosiphon pisum (strain 5AT): folE, GTP cyclohydrolase 1 (C4K3L4; by sequence model)
- Helicobacter acinonychis (strain Sheeba): folE, GTP cyclohydrolase 1 (Q17WX5; by sequence model)
- Helicobacter hepaticus (strain ATCC 51449 / 3B1): folE, GTP cyclohydrolase 1 (Q7VFG4; by sequence model)
- Helicobacter pylori (strain DSM 105292 / G27): folE, GTP cyclohydrolase 1 (B5Z7T2; by sequence model)
- Helicobacter pylori (strain HPAG1): folE, GTP cyclohydrolase 1 (Q1CSU6; by sequence model)
- Helicobacter pylori (strain J99 / ATCC 700824) (Campylobacter pylori J99): folE, GTP cyclohydrolase 1 (Q9ZKS2)
- Helicobacter pylori (strain P12): folE, GTP cyclohydrolase 1 (B6JME9; by sequence model)
- Helicobacter pylori (strain Shi470): folE, GTP cyclohydrolase 1 (B2UU76; by sequence model)
- Herminiimonas arsenicoxydans: folE2, GTP cyclohydrolase FolE2 (A4G1X0; by sequence model)
- Histophilus somni (strain 129Pt) (Haemophilus somnus): folE, GTP cyclohydrolase 1 (Q0I3F6; by sequence model)
- Histophilus somni (strain 2336) (Haemophilus somnus): folE, GTP cyclohydrolase 1 (B0UUA9; by sequence model)
- Hydrogenobaculum sp. (strain Y04AAS1): folE, GTP cyclohydrolase 1 (B4U640; by sequence model)
- Hydrogenovibrio crunogenus (strain DSM 25203 / XCL-2) (Thiomicrospira crunogena): folE2, GTP cyclohydrolase FolE2 (Q31EF8; by sequence model)
- Hyperthermus butylicus (strain DSM 5456 / JCM 9403 / PLM1-5): folE, GTP cyclohydrolase 1 (A2BL58; by sequence model)
- Hyphomonas neptunium (strain ATCC 15444): folE, GTP cyclohydrolase 1 (Q0BXB5; by sequence model)
- Idiomarina loihiensis (strain ATCC BAA-735 / DSM 15497 / L2-TR): folE2, GTP cyclohydrolase FolE2 (Q5R041; by sequence model)
- Jannaschia sp. (strain CCS1): folE2, GTP cyclohydrolase FolE2 (Q28R88; by sequence model)
- Janthinobacterium sp. (strain Marseille) (Minibacterium massiliensis): folE2, GTP cyclohydrolase FolE2 (A6SUS5; by sequence model); folE, GTP cyclohydrolase 1 (A6SZ52; by sequence model)
- Klebsiella pneumoniae: folE2, GTP cyclohydrolase FolE2 (Q6U5S4; by sequence model)
- Klebsiella pneumoniae subsp. pneumoniae (strain ATCC 700721 / MGH 78578): folE, GTP cyclohydrolase 1 (A6TBN8; by sequence model)
- Klebsiella variicola (strain 342) (Klebsiella pneumoniae): folE, GTP cyclohydrolase 1 (B5XP57; by sequence model)
- Kosmotoga olearia (strain ATCC BAA-1733 / DSM 21960 / TBF 19.5.1): folE2, GTP cyclohydrolase FolE2 (C5CEC0; by sequence model)
- Lactiplantibacillus plantarum (strain ATCC BAA-793 / NCIMB 8826 / WCFS1) (Lactobacillus plantarum): folE, GTP cyclohydrolase 1 (Q88ST4; by sequence model)
- Lactococcus lactis subsp. cremoris (strain MG1363): folKE, Bifunctional protein FolKE (Q8GJP4)
- Lactococcus lactis subsp. lactis (strain IL1403) (Streptococcus lactis): folKE, Bifunctional protein FolKE (Q9CGE3)
- Latilactobacillus sakei subsp. sakei (strain 23K) (Lactobacillus sakei subsp. sakei): folE, GTP cyclohydrolase 1 (Q38WN0; by sequence model)
- Lawsonia intracellularis (strain PHE/MN1-00): folE2, GTP cyclohydrolase FolE2 (Q1MPD2; by sequence model)
- Leifsonia xyli subsp. xyli (strain CTCB07): folE, GTP cyclohydrolase 1 (Q6ACQ1; by sequence model)
- Leptospira biflexa serovar Patoc (strain Patoc 1 / ATCC 23582 / Paris): folE, GTP cyclohydrolase 1 (B0SRX6; by sequence model)
- Leptospira biflexa serovar Patoc (strain Patoc 1 / Ames): folE, GTP cyclohydrolase 1 (B0S8X8; by sequence model)
- Leptospira borgpetersenii serovar Hardjo-bovis (strain JB197): folE, GTP cyclohydrolase 1 (Q04P36; by sequence model)
- Leptospira borgpetersenii serovar Hardjo-bovis (strain L550): folE, GTP cyclohydrolase 1 (Q056J8; by sequence model)
- Leptospira interrogans serogroup Icterohaemorrhagiae serovar Lai (strain 56601): folE, GTP cyclohydrolase 1 (Q8EYG1; by sequence model)
- Leptospira interrogans serogroup Icterohaemorrhagiae serovar copenhageni (strain Fiocruz L1-130): folE, GTP cyclohydrolase 1 (Q72LY8; by sequence model)
- Listeria innocua serovar 6a (strain ATCC BAA-680 / CLIP 11262): folE, GTP cyclohydrolase 1 (Q92A75; by sequence model)
- Listeria monocytogenes serotype 4a (strain HCC23): folE, GTP cyclohydrolase 1 (B8DBZ3; by sequence model)
- Listeria monocytogenes serotype 4b (strain CLIP80459): folE, GTP cyclohydrolase 1 (C1KWN3; by sequence model)
